NCR2 (Homo sapiens): relations recorded in Comparative Toxicogenomics Database

NCR2 is affected by 17beta-estradiol [PMID 18692832]; Resveratrol [PMID 23557933]; benzo[a]pyrene [PMID 27901495]; mycophenolic acid [PMID 20736080]; ozone [PMID 23033980]; pentanal [PMID 26079696]; progesterone [PMID 18692832]; zinc sulfate [PMID 16330358].